Cyclophosphamide anhydrous (cpd30046) in ModelSEED biochemistry

Consumed in:
- NADPH + O2 + H+ + Cyclophosphamide anhydrous <=> H2O + NADP + 4-Hydroxycyclophosphamide (rxn34323)
- Cyclophosphamide anhydrous <=> 2-Chloroethanal + 3-Dechloroethylifosfamide (rxn34324)